Gluconeogenesis in Desulfosudis oleivorans (strain DSM 6200 / JCM 39069 / Hxd3) (Desulfococcus oleovorans)

Class: Carbohydrate biosynthesis

Member: Glucose-6-phosphate isomerase, gene pgi (Dole_1849), UniProt A8ZSB6, EC 5.3.1.9
  alpha-D-glucose 6-phosphate = beta-D-fructose 6-phosphate [RHEA:11816]
  Location: Cytoplasm
  Function: Catalyzes the reversible isomerization of glucose-6-phosphate to fructose-6-phosphate.
  Evidence for the pathway: by sequence model
